Ubiquitin-conjugating enzyme E2 D2 (gene UBE2D2, UniProt P62837, HMDBP00587, locus 5q31.2); also called Ubiquitin carrier protein D2, Ubiquitin-conjugating enzyme E2(17)KB 2, Ubiquitin-conjugating enzyme E2-17 kDa 2, Ubiquitin-protein ligase D2, p53-regulated ubiquitin-conjugating enzyme 1

Organism: Homo sapiens
Type: enzyme
EC: 2.3.2.23, 2.3.2.24
General function: Involved in acid-amino acid ligase activity
Specific function: Accepts ubiquitin from the E1 complex and catalyzes its covalent attachment to other proteins. In vitro catalyzes 'Lys-48'-linked polyubiquitination. Mediates the selective degradation of short-lived and abnormal proteins. Functions in the E6/E6-AP-induced ubiquitination of p53/TP53. Mediates ubiquitination of PEX5 and autoubiquitination of STUB1 and TRAF6. Involved in the signal-induced conjugation and subsequent degradation of NFKBIA, FBXW2-mediated GCM1 ubiquitination and degradation, MDM2-dependent degradation of p53/TP53 and the activation of MAVS in the mitochondria by DDX58/RIG-I in response to viral infection. Essential for viral activation of IRF3.
Domains: UQ_con (PF00179)

Reactions
Adenosine triphosphate + ubiquitin + protein lysine = Adenosine monophosphate + Pyrophosphate + protein N-ubiquityllysine (experimental data)

Pathways
Protein processing in endoplasmic reticulum (map04141); protein ubiquitination; Shigellosis (map05131); Ubiquitin mediated proteolysis (map04120)

Associated metabolites
Adenosine monophosphate; Pyrophosphate; Adenosine triphosphate; Phosphate; (2R,3R)-2,3-Butanediol (PMID 17139284, 17016423, 10592235)

Gene Ontology
Biological process: regulation of transcription from RNA polymerase II promoter in response to hypoxia; protein K48-linked ubiquitination; ubiquitin-dependent protein catabolic process
Cellular component: cytosol; nucleoplasm
Function: catalytic activity; ligase activity; ligase activity, forming carbon-nitrogen bonds; acid-amino acid ligase activity; small conjugating protein ligase activity
Molecular function: ATP binding; acid-amino acid ligase activity; ubiquitin-protein ligase activity
Process: metabolic process; biological regulation; regulation of biological process; regulation of metabolic process; regulation of macromolecule metabolic process; macromolecule metabolic process; macromolecule modification; protein modification process; post-translational protein modification; regulation of protein metabolic process

References
PMID 14702039, PMID 15489334, PMID 19608861, PMID 20061386, PMID 18042044, PMID 18359941, PMID 19854139, PMID 8530467, PMID 7724550, PMID 16112646, PMID 10329681, PMID 10918611, PMID 15280377, PMID 15001359, PMID 18703417, PMID 20403326, PMID 15522302, PMID 20152160